ModelSEED biochemistry: compounds

Pristimerin (cpd05540): formula C30H40O4, charge 0, mass 463.0; SMILES C=c1c(O)c(O)cc2c1=CC=C1[C@@]2(C)CC[C@@]2(C)[C@@H]3C[C@](C)(C(=O)OC)CC[C@]3(C)CC[C@]12C; InChIKey WJLHDYQXCJXZGV-WXPPGMDDSA-N; KEGG C08633
Sapelin A (cpd05541): formula C30H50O4, charge 0, mass 474.0; SMILES CC(C)(O)[C@@H]1OC[C@H]([C@@H]2CC[C@]3(C)C4=CC[C@H]5C(C)(C)[C@H](O)CC[C@]5(C)[C@H]4CC[C@@]23C)C[C@H]1O; InChIKey YHJGJKRPDMVIKU-YXSNRNNOSA-N; KEGG C08634
Taccalonolide A (cpd05542): formula C36H46O14, charge 0, mass 702.0; SMILES CC(=O)O[C@@H]1[C@H]2[C@H]3[C@H]([C@H](OC(C)=O)[C@H](OC(C)=O)[C@]2(C)[C@@H]2[C@@H]1[C@]1(C)C(=C[C@H]2C)OC(=O)[C@@]1(C)O)[C@]1(C)[C@H](C[C@@H]2O[C@@H]2[C@@H]1OC(C)=O)C(=O)[C@@H]3O; InChIKey PTTJLTMUKRRHAT-VJAKQJMOSA-N; KEGG C08635
Taraxasterol (cpd05543): formula C30H50O, charge 0, mass 426.0; SMILES C=C1CC[C@]2(C)CC[C@]3(C)[C@H](CC[C@@H]4[C@@]5(C)CC[C@H](O)C(C)(C)[C@@H]5CC[C@]43C)[C@H]2[C@@H]1C; InChIKey XWMMEBCFHUKHEX-ZJJHUPNDSA-N; KEGG C08636; MetaCyc CPD-6949
Taraxerol (cpd05544): formula C30H50O, charge 0, mass 426.0; SMILES CC1(C)CC[C@]2(C)CC=C3[C@]4(C)CC[C@H]5C(C)(C)[C@@H](O)CC[C@]5(C)[C@H]4CC[C@@]3(C)[C@@H]2C1; InChIKey GGGUGZHBAOMSFJ-GADYQYKKSA-N; synonyms (3S,4aR,6aR,8aR,12aR,12bS,14aR,14bR)-4,4,6a,8a,11,11,12b,14b-octamethyl-1,2,3,4,4a,5,6,6a,8,8a,9,10,11,12,12a,12b,13,14,14a,14b-icosahydropicen-3-ol; (3beta)-D-friedoolean-14-en-3-ol; D-friedoolean-14-en-3beta-ol; alnulin; skimmiol; tiliadin; KEGG C08637; MetaCyc CPD-10667; ChEBI 9402; reaction: Squalene 2,3-oxide => Taraxerol (rxn16318)
Tingenone (cpd05545): formula C28H36O3, charge 0, mass 419.0; SMILES C=c1c(O)c(O)cc2c1=CC=C1[C@]3(C)CC[C@@]4(C)CC(=O)[C@H](C)C[C@H]4[C@@]3(C)CC[C@]12C; InChIKey SKVJQFWXXPFAQN-QSPBTJQRSA-N; KEGG C08638
Delphinidin 3,3',5'-tri-O-glucoside (cpd05547): formula C33H40O22, charge 0, mass 787.0; SMILES [O-]c1cc(O)cc2[o+]c(-c3cc(O[C@@H]4O[C@H](CO)[C@@H](O)[C@H](O)[C@H]4O)c(O)c(O[C@@H]4O[C@H](CO)[C@@H](O)[C@H](O)[C@H]4O)c3)c(O[C@@H]3O[C@H](CO)[C@@H](O)[C@H](O)[C@H]3O)cc12; InChIKey QLGDRYVFMZAWDU-KCRRSQHJSA-N; KEGG C08640
Heavenly blue anthocyanin (cpd05549): formula C79H90O45, charge 0, mass 1757.0; SMILES COc1cc(-c2[o+]c3cc([O-])cc(O[C@@H]4O[C@H](CO)[C@@H](O)[C@H](O)[C@H]4O)c3cc2O[C@@H]2O[C@H](COC(=O)/C=C/c3ccc(O[C@@H]4O[C@H](COC(=O)C=Cc5ccc(O)c(O[C@@H]6O[C@H](CO)[C@@H](O)[C@H](O)[C@H]6O)c5)[C@@H](O)[C@H](O)[C@H]4O)c(O)c3)[C@@H](O)[C@H](O)[C@H]2O[C@@H]2O[C@H](COC(=O)C=Cc3ccc(O)c(O[C@@H]4O[C@H](CO)[C@@H](O)[C@H](O)[C@H]4O)c3)[C@@H](O)[C@H](O)[C@H]2O)ccc1O; InChIKey ISQXIVZPNCPLCO-JLYUAXMOSA-N; synonyms Peonidin 3-(2-(6-(3-(glucosyl)caffeoyl)glucosyl)-6-(4-(6-(3-(glucosyl)caffeoyl)glucosyl)caffeoyl)glucoside) 5-glucoside; KEGG C08642
Hirsutidin (cpd05550): formula C18H16O7, charge 0, mass 342.0; SMILES COc1cc(C2OC3=CC(=[O+]C)[CH-]C(=O)C3=CC2=O)cc(OC)c1O; InChIKey MGCBLLDWXGAHER-UHFFFAOYSA-N; KEGG C08643
Hispidol (cpd05551): formula C15H10O4, charge 0, mass 254.0; SMILES O=C1/C(=C/c2ccc(O)cc2)Oc2cc(O)ccc21; InChIKey KEZLDSPIRVZOKZ-AUWJEWJLSA-N; synonyms 6,4' -dihydroxy aurone; KEGG C08644; MetaCyc CPD-12037; reaction: phenoxy radical VIII => H2O + Hispidol (rxn21391)
6-Hydroxycyanidin (cpd05552): formula C15H9O7, charge -1, mass 300.0; SMILES [O-]c1cc2c(O)c([O-])c(O)cc2[o+]c1-c1ccc(O)c(O)c1; InChIKey PWDAKBACEAGRSH-UHFFFAOYSA-M; KEGG C08646
Isobavachalcone (cpd05554): formula C20H20O4, charge 0, mass 324.0; SMILES CC(C)=CCc1c(O)ccc(C(=O)/C=C/c2ccc(O)cc2)c1O; InChIKey DUWPGRAKHMEPCM-IZZDOVSWSA-N; synonyms 2',4,4'-trihydroxy-3'-(3-methyl-2-butenyl)chalcone; corylifolinin; KEGG C08648; MetaCyc CPD-21396
Isobutrin (cpd05555): formula C27H32O15, charge 0, mass 596.0; SMILES O=C(/C=C/c1ccc(O)c(O[C@@H]2O[C@H](CO)[C@@H](O)[C@H](O)[C@H]2O)c1)c1ccc(O[C@@H]2O[C@H](CO)[C@@H](O)[C@H](O)[C@H]2O)cc1O; InChIKey XOTWNDIAAITUKR-KUUXHJTOSA-N; KEGG C08649
Leptosidin (cpd05557): formula C16H12O6, charge 0, mass 300.0; SMILES COc1c(O)ccc2c1O/C(=C\c1ccc(O)c(O)c1)C2=O; InChIKey PFRGTMTYWMVLMU-QPEQYQDCSA-N; KEGG C08651
Malonylawobanin (cpd05559): formula C39H37O22, charge -1, mass 855.0; SMILES O=C([O-])CC(=O)OC[C@H]1O[C@@H](Oc2cc([O-])cc3[o+]c(-c4cc(O)c(O)c(O)c4)c(O[C@@H]4O[C@H](COC(=O)C=Cc5ccc(O)cc5)[C@@H](O)[C@H](O)[C@H]4O)cc23)[C@H](O)[C@@H](O)[C@@H]1O; InChIKey LXITVYYZHYMDFB-AWJFVBHYSA-M; KEGG C08653
Acetylbrowniine (cpd05560): formula C27H44NO8, charge 1, mass 509.0; SMILES CC[NH+]1C[C@]2(COC)CC[C@H](OC)[C@]34C1[C@](O)([C@@H](OC)[C@H]23)[C@@]1(O)C[C@H](OC)[C@H]2C[C@@H]4[C@@H]1[C@H]2OC(C)=O; InChIKey BQMFTYVYHRJVMQ-VEUWJJFUSA-O; synonyms Browniine 14-acetate; KEGG C08654
Aconifine (cpd05561): formula C34H48NO12, charge 1, mass 661.0; SMILES CC[NH+]1C[C@]2(COC)[C@H](O)C[C@H](OC)[C@]34C1[C@H]([C@H](OC)[C@H]23)[C@]1(OC(C)=O)[C@H]2[C@@H](OC(=O)c3ccccc3)[C@](O)(C[C@]24O)[C@@H](OC)[C@@H]1O; InChIKey GMSKTJVHWUUOMY-UHBPHNCFSA-O; synonyms Aconitane-3,8,10,13,14,15-hexol, 20-ethyl-4-(methoxymethyl)-1,6,16-trimethoxy-, 8-acetate 14-benzoate, (1-alpha,3-alpha,6-alpha,14-alpha,15-alpha,16-beta)-; KEGG C08655
Ajaconine (cpd05562): formula C22H33NO3, charge 0, mass 359.0; SMILES C=C1[C@H]2CC[C@@]3([C@@H]4C[C@@H]5[C@@]6(C)CCC[C@]5(C(O4)N(CCO)C6)[C@@H]3C2)[C@@H]1O; InChIKey RLXRCZIALRMBJR-BVCZADSNSA-N; KEGG C08656
Anhwiedelphinine (cpd05563): formula C35H44N2O10, charge 0, mass 652.0; SMILES CO[C@H]1[C@@H]2C[C@@H]3[C@H]1[C@](O)(C[C@@H]2OC)[C@]1(O)C2N=C[C@]4(COC(=O)c5ccccc5N5C(=O)C[C@H](C)C5=O)CC[C@H](OC)[C@@]23[C@@H]4[C@@H]1OC; InChIKey ZXTOPWJFZABXSX-BMRUPKHXSA-N; KEGG C08657
Anopterine (cpd05564): formula C31H44NO7, charge 1, mass 541.0; SMILES C=C1C[C@]23C[C@H](O)[C@]4(O)[C@@]5(C)C[C@H](O)C[C@]46C(C2[C@@H]1[C@@H](OC(=O)/C(C)=C/C)[C@@H](OC(=O)/C(C)=C/C)[C@H]36)[NH+](C)C5; InChIKey PISLVTVZMHAKFK-TTZVMPPPSA-O; KEGG C08658
Inuline (cpd05565): formula C32H47N2O8, charge 1, mass 586.0; SMILES CC[NH+]1C[C@]2(COC(=O)c3ccccc3N)CC[C@H](OC)[C@]34C1[C@](O)([C@@H](OC)[C@H]23)[C@@]1(O)C[C@H](OC)[C@H]2C[C@@H]4[C@@H]1[C@H]2OC; InChIKey NNDHDYDFEDRMGH-CAEIVAEBSA-O; synonyms Anthranoyllycoctonine; KEGG C08659
Atisine (cpd05566): formula C22H34NO2, charge 1, mass 343.0; SMILES C=C1[C@H]2CC[C@@]3(CC[C@@H]4[C@@]5(C)CCC[C@@]4(C4OCC[NH+]4C5)[C@@H]3C2)[C@@H]1O; InChIKey KWVIBDAKHDJCNY-CDEDFBIUSA-O; KEGG C08660
Avadharidine (cpd05567): formula C36H52N3O10, charge 1, mass 685.0; SMILES CC[NH+]1C[C@]2(COC(=O)c3ccccc3NC(=O)CCC(N)=O)CC[C@H](OC)[C@]34C1[C@](O)([C@H](OC)[C@H]23)[C@@]1(O)C[C@H](OC)[C@H]2C[C@@H]4[C@@H]1[C@H]2OC; InChIKey ZBALYAJAWGGUCX-OVHFASGNSA-O; synonyms Aconitane-7,8-diol, 4-(((2-((4-amino-1,4-dioxobutyl)amino)benzoyl)oxy)methyl)-20-ethyl- 1,6,14,16-tetramethoxy-, (1alpha,6beta,14alpha,16beta)-; Aconitane-7,8-diol, 4-(((2-((4-amino-1,4-dioxobutyl)amino)benzoyl)oxy)methyl)-20-ethyl-1,6,14,16-tetramethoxy-, (1alpha,6beta,14alpha,16beta)-; KEGG C08661
Barbinine (cpd05568): formula C36H47N2O10, charge 1, mass 666.0; SMILES CC[NH+]1C[C@]2(COC(=O)c3ccccc3N3C(=O)C[C@H](C)C3=O)CC[C@H](OC)[C@]34C1[C@](O)([C@@H](OC)[C@H]23)[C@@]1(O)C[C@H](OC)[C@H]2C[C@@H]4[C@@H]1C2=O; InChIKey VBFGMIUWGBSAGV-UCFHPTPSSA-O; synonyms Aconitan-14-one, 7,8-dihydroxy-20-ethyl-4-(((2-(3-methyl-2,5-dioxo-1- pyrrolidinyl)benzoyl)oxy)methyl)-1,6,16-trimethoxy-, (1-alpha,4(S),6-beta,16-beta)-; Aconitan-14-one, 7,8-dihydroxy-20-ethyl-4-(((2-(3-methyl-2,5-dioxo-1-pyrrolidinyl)benzoyl)oxy)methyl)-1,6,16-trimethoxy-, (1-alpha,4(S),6-beta,16-beta)-; KEGG C08662
Beiwutine (cpd05569): formula C33H46NO12, charge 1, mass 633.0; SMILES COC[C@]12C[NH+](C)C3[C@@H]4[C@H](OC)[C@H]1[C@@]3([C@@H](OC)C[C@H]2O)[C@]1(O)C[C@@]2(O)[C@H](OC(=O)c3ccccc3)[C@@H]1[C@]4(OC(C)=O)[C@@H](O)[C@@H]2OC; InChIKey GPTAWZLFSGYZGC-JDMPSTDXSA-O; KEGG C08663
Bikhaconitine (cpd05570): formula C36H52NO11, charge 1, mass 673.0; SMILES CC[NH+]1C[C@]2(COC)CC[C@H](OC)[C@]34C1[C@H]([C@H](OC)[C@H]23)[C@@]1(OC(C)=O)C[C@H](OC)[C@]2(O)C[C@@H]4[C@@H]1[C@H]2OC(=O)c1ccc(OC)c(OC)c1; InChIKey CYIFGHJXUWZGSW-JKFZCQOVSA-O; KEGG C08664
Browniine (cpd05571): formula C25H42NO7, charge 1, mass 467.0; SMILES CC[NH+]1C[C@]2(COC)CC[C@H](OC)[C@]34C1[C@](O)([C@@H](OC)[C@H]23)[C@@]1(O)C[C@H](OC)[C@H]2C[C@@H]4[C@@H]1[C@H]2O; InChIKey MODXUQZMEBLSJD-YAEAOFIFSA-O; synonyms Aconitane-7,8,14-triol, 20-ethyl-4-(methoxymethyl)-1,6,16-trimethoxy-, (1-alpha,6-beta,14-alpha,16-beta)-; KEGG C08665
Cammaconine (cpd05572): formula C23H38NO5, charge 1, mass 407.0; SMILES CC[NH+]1C[C@]2(CO)CC[C@H](OC)[C@]34C1[C@H](C[C@H]23)[C@@]1(O)C[C@H](OC)[C@H]2C[C@@H]4[C@@H]1[C@H]2O; InChIKey WCEASIFXIDFWHE-JPAZAREGSA-O; synonyms Columbiananine; KEGG C08666
Cardiopetalidine (cpd05573): formula C21H34NO4, charge 1, mass 363.0; SMILES CC[NH+]1C[C@]2(C)CC[C@H](O)[C@]34C1[C@](O)(C[C@H]23)[C@@]1(O)CC[C@H]2C[C@@H]4[C@@H]1[C@H]2O; InChIKey AIQHURFKXYCRCF-UXUIWBNESA-O; KEGG C08667
Cashmiradelphine (cpd05574): formula C37H53N2O11, charge 1, mass 700.0; SMILES CC[NH+]1C[C@]2(COC(=O)c3ccccc3NC(=O)CCC(=O)OC)CC[C@H](OC)[C@]34C1[C@](O)([C@@H](OC)[C@H]23)[C@@]1(O)C[C@H](OC)[C@H]2C[C@@H]4[C@@H]1[C@H]2OC; InChIKey SVMCGAKQNRLCHV-RIBDQKFBSA-O; synonyms Septentriodine; KEGG C08668
Cassaidine (cpd05575): formula C24H42NO4, charge 1, mass 408.0; SMILES C[C@H]1/C(=C/C(=O)OCC[NH+](C)C)CC[C@H]2[C@H]1[C@@H](O)C[C@H]1C(C)(C)[C@@H](O)CC[C@]21C; InChIKey JKPVSFQJGXEMSU-CHEGSHICSA-O; KEGG C08669
Cassaine (cpd05576): formula C24H40NO4, charge 1, mass 406.0; SMILES C[C@H]1/C(=C/C(=O)OCC[NH+](C)C)CC[C@H]2[C@H]1C(=O)C[C@H]1C(C)(C)[C@@H](O)CC[C@]21C; InChIKey GMHWATCMBXIANN-IOJUAHGHSA-O; KEGG C08670
Condelphine (cpd05577): formula C25H40NO6, charge 1, mass 449.0; SMILES CC[NH+]1C[C@]2(COC)CC[C@H](O)[C@]34C1[C@H](C[C@H]23)[C@@]1(O)C[C@H](OC)[C@H]2C[C@@H]4[C@@H]1[C@H]2OC(C)=O; InChIKey ZEBMMHUDQRRILP-WZSMAATHSA-O; KEGG C08671
Cuauchichicine (cpd05578): formula C22H34NO2, charge 1, mass 343.0; SMILES C[C@H]1C(=O)[C@@]23CC[C@@H]4[C@@]5(C)CCC[C@@]4([C@@H]4OCC[NH+]4C5)[C@@H]2CC[C@H]1C3; InChIKey BGZNEAVTIQGRHL-SHOKWQLJSA-O; synonyms Veatchine,15-deoxy-16,17-dihydro-15-oxo-, (16-beta,20S)-; KEGG C08672
14-Deacetylnudicauline (cpd05579): formula C36H49N2O10, charge 1, mass 668.0; SMILES CC[NH+]1C[C@]2(COC(=O)c3ccccc3N3C(=O)C[C@H](C)C3=O)CC[C@H](OC)[C@]34C1[C@](O)([C@@H](OC)[C@H]23)[C@@]1(O)C[C@H](OC)[C@H]2C[C@@H]4[C@@H]1[C@H]2O; InChIKey GFWYSOWSJXKFFQ-ITNXDDNLSA-O; KEGG C08673
Delavaine A (cpd05580): formula C38H55N2O11, charge 1, mass 714.0; SMILES CC[NH+]1C[C@]2(COC(=O)c3ccccc3NC(=O)C(C)CC(=O)OC)CC[C@H](OC)[C@]34C1[C@](O)([C@@H](OC)[C@H]23)[C@@]1(O)C[C@H](OC)[C@H]2C[C@@H]4[C@@H]1[C@H]2OC; InChIKey JCUPDVBWNHFOAD-LVBPXUMQSA-O; KEGG C08674
Delcorine (cpd05581): formula C26H42NO7, charge 1, mass 479.0; SMILES CC[NH+]1C[C@]2(COC)CC[C@H](OC)[C@@]34C1[C@]1(OCO[C@@]15C[C@H](OC)[C@H]1C[C@@H]3[C@@H]5[C@H]1OC)[C@@H](O)[C@H]24; InChIKey XTLROSDJDZHIIK-OLCATKHESA-O; KEGG C08675
Delcosine (cpd05582): formula C24H40NO7, charge 1, mass 453.0; SMILES CC[NH+]1C[C@]2(COC)CC[C@H](O)[C@]34C1[C@](O)([C@@H](OC)[C@H]23)[C@@]1(O)C[C@H](OC)[C@H]2C[C@@H]4[C@@H]1[C@H]2O; InChIKey BMZNJVXOLCBDPZ-AXCJZLSHSA-O; KEGG C08676
Delphinine (cpd05583): formula C33H46NO9, charge 1, mass 599.0; SMILES COC[C@@]12CC[C@H](OC)[C@]34C([C@H]([C@H](OC)[C@H]13)[C@@]1(OC(C)=O)C[C@H](OC)[C@@]3(O)C[C@@H]4[C@@H]1[C@H]3OC(=O)c1ccccc1)[NH+](C)C2; InChIKey REVYTWNGZDPRKE-UWZYQZSNSA-O; KEGG C08677
Delsoline (cpd05584): formula C25H42NO7, charge 1, mass 467.0; SMILES CC[NH+]1C[C@]2(COC)CC[C@H](O)[C@]34C1[C@](O)([C@@H](OC)[C@H]23)[C@@]1(O)C[C@H](OC)[C@H]2C[C@@H]4[C@@H]1[C@H]2OC; InChIKey JVBLTQQBEQQLEV-YAEAOFIFSA-O; KEGG C08678
Deltaline (cpd05585): formula C27H42NO8, charge 1, mass 507.0; SMILES CC[NH+]1C[C@]2(C)CC[C@H](OC)[C@@]34C1[C@]1(OCO[C@@]15C[C@H](OC)[C@H]1C[C@]3(O)[C@@H]5[C@H]1OC)[C@@H](OC(C)=O)[C@H]24; InChIKey DTTPWCNKTMQMTE-UCGWXKSJSA-O; synonyms Aconitane-6,10-diol, 20-ethyl-4-methyl-7,8-(methylenebis(oxy))-, 1,14,16-trimethoxy-, 6-acetate, (1-alpha,6-beta,14-alpha,16-beta)-; KEGG C08679
Denudatine (cpd05586): formula C22H34NO2, charge 1, mass 343.0; SMILES C=C1[C@H]2CC[C@@]3(C4C[C@@H]5[C@@]6(C)CCC[C@]5([C@@H]3[C@H]2O)[C@@H]4[NH+](CC)C6)[C@@H]1O; InChIKey OVXLNQAYPUEDSI-WAIMHRRWSA-O; KEGG C08680